Type: chemical
Organism: Homo sapiens

Targets:
1. [this chemical] down-regulates the activity of AXL by chemical inhibition. PMID 22037378
2. [this chemical] down-regulates the activity of KDR by chemical inhibition. PMID 22037378
3. [this chemical] down-regulates KDR by chemical inhibition. PMID 21697284
4. [this chemical] down-regulates MET by chemical inhibition. PMID 21697284
5. [this chemical] down-regulates the activity of MET by chemical inhibition. PMID 22037378

Regulator: N1'-[3-fluoro-4-[[6-methoxy-7-[3-(4-morpholinyl)propoxy]-4-quinolinyl]oxy]phenyl]-N1-(4-fluorophenyl)cyclopropane-1,1-dicarboxamide
Identifier: CHEBI:91418